multiple organisms: enzymatic reactions outside pathways, EC 6.3

Source: MetaCyc

Reactions:
- ATP + UDP-4-amino-4-deoxy-β-L-arabinopyranose + 2-oxoglutarate => UDP-aravonose + ADP + phosphate + H+ (EC 6.3.2.M1; RXN-18324)
   enzyme: UDP-2-acetamido-4-amino-2,4,6-trideoxy-α-D-galactose:2-oxoglutarate ligase, gene not recorded (protein UDP-2-acetamido-4-amino-2,4,6-trideoxy-α-D-galactose:2-oxoglutarate ligase monomer); cofactors: Mg2+
   enzyme: enzyme [Bacillus cereus], encoded by BC_5272
- (indol-3-yl)acetate + L-proline + ATP => H+ + (indol-3-yl)acetyl-L-proline + AMP + diphosphate (EC 6.3.-.-; RXN-10434)
   enzyme: indole-3-acetyl-proline synthetase [Arabidopsis thaliana], encoded by GH3.5 (At4g27260)
   enzyme: indole-3-acetyl-proline synthetase, gene not recorded (protein indole-3-acetyl amido synthetase)
   enzyme: enzyme [Arabidopsis thaliana], encoded by GH3.2
- vanillate + L-glutamate + ATP => H+ + N-vanillate-L-glutamate + AMP + diphosphate (EC 6.3.-.-; RXN-10885)
   enzyme: N-vanillate-L-glutamate synthetase [Arabidopsis thaliana], encoded by AT5G13320 (At5g13320)
- (indol-3-yl)acetate + L-methionine + ATP => H+ + (indol-3-yl)acetyl-L-methionine + AMP + diphosphate (EC 6.3.-.-; RXN-10431)
   enzyme: indole-3-acetyl-methionine synthetase [Arabidopsis thaliana], encoded by GH3.5 (At4g27260), GH3.17 (At1g28130), GH3.4 (At1g59500), GH3.6 (At5g54510)
   enzyme: indole-3-acetyl-methionine synthetase, gene not recorded (protein indole-3-acetyl amido synthetase)
   enzyme: enzyme [Arabidopsis thaliana], encoded by GH3.2, GH3.3
- ATP + L-isoleucine + acetoacetyl-CoA => AMP + diphosphate + tenuazonic acid + coenzyme A + H+ (EC 6.3.2.50; RXN-18314)
   enzyme: tenuazonic acid synthetase [Magnaporthe oryzae], encoded by TAS1 (MGG_07803)
- a cytidine34 in tRNAIle2 + L-lysine + ATP => a lysidine34 in tRNAIle2 + AMP + diphosphate + 2 H+ (EC 6.3.4.19; RXN-1961)
   enzyme: tRNAIle-lysidine synthetase [Escherichia coli], encoded by tilS (b0188); located in cytosol
- a [elongation-Factor-P]-L-lysine + (R)-β-lysine + ATP => a [elongation-Factor-P]-N6-(beta-lysyl)-L-lysine + AMP + diphosphate + H+ (EC 6.3.1.-; RXN0-6531)
   enzyme: EF-P-lysine lysyltransferase [Escherichia coli], encoded by epmA (b4155); activated by Mg2+; located in cytosol
- L-glutamine + an L-glutamyl-[tRNAGln] + ATP + H2O => L-glutamate + an L-glutaminyl-[tRNAGln] + phosphate + ADP + H+ (EC 6.3.5.7; 6.3.5.7-RXN)
   enzyme: glutamyl-tRNA(Gln) amidotransferase [Synechococcus elongatus], encoded by gatA (Synpcc7942_2117) + gatB (Synpcc7942_0118) + gatC (Q31KR7)
   enzyme: aspartyl-tRNAAsn amidotransferase [Deinococcus radiodurans], encoded by gatA (DR_1856) + gatB (DR_2555) + gatC (DR_1275)
   enzyme: glutamyl-tRNAGln amidotransferase [Bacillus subtilis], encoded by gatA (BSU06680) + gatB (BSU06690) + gatC (BSU06670); cofactors: Mg2+
   enzyme: glutamyl-tRNA(Gln) amidotransferase [Methanothermobacter thermautotrophicus], encoded by gatE (MTH_707) + gatD (MTH_706)
- a [lipoyl-carrier protein]-L-lysine + (R)-lipoate + ATP => a [lipoyl-carrier protein]-N6-lipoyl-L-lysine + AMP + diphosphate + H+ (EC 6.3.1.20; RXN-17127)
   enzyme: lipoyl-adenylate--protein ligase [Escherichia coli], encoded by lplA (b4386); cofactors: Mg2+; inhibited by lipol-AMP (competitive); located in cytosol
   enzyme: Lipoate-protein ligase A subunit 2 [Thermoplasma acidophilum], encoded by lplB (Ta0513)
   enzyme: Lipoate-protein ligase A subunit 1 [Thermoplasma acidophilum], encoded by lplA (Ta0514)
   enzyme: Lipoate-protein ligase LplJ [Bacillus subtilis], encoded by lplJ (BSU10250); located in cytosol
- L-glutamine + an L-aspartyl-[tRNAAsn] + ATP + H2O => L-glutamate + an L-asparaginyl-[tRNAAsn] + phosphate + ADP + H+ (EC 6.3.5.6; 6.3.5.6-RXN)
   enzyme: glutamyl-tRNAGln amidotransferase [Deinococcus radiodurans], encoded by gatA (DR_1856) + gatB (DR_2555) + gatC (DR_1275)
   enzyme: anspartyl-tRNA(Asn) amidotransferase [Synechococcus elongatus], encoded by gatA (Synpcc7942_2117) + gatB (Synpcc7942_0118) + gatC (Q31KR7)
- [glycine cleavage system lipoyl-carrier protein]-L-lysine + ATP + (R)-lipoate => AMP + diphosphate + a [glycine-cleavage complex H protein] N6-lipoyl-L-lysine + H+ (EC 6.3.1.20; RXN0-1141)
   enzyme: lipoate-apo-GcvH protein ligase [Escherichia coli], encoded by lplA (b4386); located in cytosol
   enzyme: lipoate:protein ligase [Listeria monocytogenes], encoded by lplA2 (Q8Y8X8), lplA1 (Q8Y8H3)
- mycosporine glycine + L-serine + ATP <=> shinorine + AMP + diphosphate + 2 H+ (EC 6.3.2.-; RXN-17371)
   enzyme: enzyme [Trichormus variabilis], encoded by Ava_3855
- UDP-N-acetyl-α-D-muramate + L-alanyl-γ-D-glutamyl-meso-2,6-diaminopimeloyl-D-alanine + ATP => UDP-N-acetylmuramoyl-L-alanyl-γ-D-glutamyl-meso-2,6-diaminopimeloyl-D-alanine + ADP + phosphate + H+ (EC 6.3.2.45; RXN0-7022)
   enzyme: UDP-N-acetylmuramate:L-alanyl-γ-D-glutamyl-meso-diaminoheptanedioate-D-alanine ligase [Escherichia coli], encoded by mpl (b4233); cofactors: Mg2+; located in cytosol, extracellular space
- 3 L-serine + 3 2,3-dihydroxybenzoate + 6 ATP => enterobactin + 6 AMP + 6 diphosphate + 3 H+ (EC 6.3.2.14; ENTMULTI-RXN)
   enzyme: enterobactin synthase [Escherichia coli], encoded by entD (b0583) + entE (b0594), entB; located in cytosol, inner membrane (sensu Gram-negative Bacteria)
   enzyme: enterobactin synthase [Escherichia coli], encoded by entF
- L-tryptophan + anthranilate + ATP => (R)-benzodiazepinedione + AMP + diphosphate + H2O (EC 6.3.2.-; RXN-15667)
   enzyme: benzodiazepinedione synthetase [Neosartorya fischeri], encoded by AnaPS (NFIA_055290)
- ATP + UDP-4-amino-4,6-dideoxy-N-acetyl-β-L-altrosamine + 2-oxoglutarate => UDP-solosamine + ADP + phosphate + H+ (EC 6.3.2.M1; RXN-18325)
   enzyme: UDP-2-acetamido-4-amino-2,4,6-trideoxy-α-D-galactose:2-oxoglutarate ligase, gene not recorded (protein UDP-2-acetamido-4-amino-2,4,6-trideoxy-α-D-galactose:2-oxoglutarate ligase monomer); cofactors: Mg2+
   enzyme: enzyme [Bacillus cereus], encoded by BC_5272
- benzoate + L-glutamate + ATP => H+ + N-benzoyl-L-glutamate + AMP + diphosphate (EC 6.3.-.-; RXN-10886)
   enzyme: N-benzoyl-L-glutamate synthetase [Arabidopsis thaliana], encoded by AT5G13320 (At5g13320); inhibited by salicylate (competitive)
- oxidized factor 420-2 + L-glutamate + ATP => H+ + coenzyme α-F420-3 + ADP + phosphate (EC 6.3.2.32; RXN-8087)
   enzyme: γ-F420-2:α-L-glutamate ligase [Methanocaldococcus jannaschii], encoded by cofF (MJ1001); activated by Mn2+ (allosteric), Mg2+ (allosteric); inhibited by K+
- L-glutamate + L-alanine + ATP => γ-L-glutamyl-D-alanine + ADP + phosphate + H+ (EC 6.3.2.2; RXN-20406)
   enzyme: glutamate--L-alanine ligase [Synechocystis sp. PCC 6803], encoded by gshA (P74515)
   enzyme: glutamate--alanine ligase [Homo sapiens], encoded by GCLC (P48506) + GCLM (P48507); inhibited by glutathione, cystamine, buthionine sulfoximine; located in cytoplasm, cytosol
- ditrans,octacis-undecaprenyldiphospho-N-acetyl-(N-acetyl-β-D-glucosaminyl)muramoyl-L-alanyl-γ-D-glutamyl-L-lysyl-D-alanyl-D-alanine + D-aspartate + ATP => H+ + ditrans,octacis-undecaprenyldiphospho-N-acetyl-(N-acetylglucosaminyl)muramoyl-L-alanyl-γ-D-glutamyl-N-(β-D-asparatyl)-L-lysyl-D-alanyl-D-alanine + ADP + phosphate (EC 6.3.1.12; 6.3.1.12-RXN)
   enzyme: undecaprenyl-pyrophosphoryl-MurNAc-(pentapeptide)-N-acetylglucosamine:D-aspartate ligase [Enterococcus faecium], encoded by aslA (Q3XW69)
- (indol-3-yl)acetate + L-tyrosine + ATP => H+ + (indol-3-yl)acetyl-L-tyrosine + AMP + diphosphate (EC 6.3.-.-; RXN-10432)
   enzyme: indole-3-acetyl-tyrosine synthetase [Arabidopsis thaliana], encoded by GH3.17 (At1g28130), GH3.6 (At5g54510), GH3.5 (At4g27260), GH3.4 (At1g59500)
   enzyme: indole-3-acetyl-tyrosine synthetase, gene not recorded (protein indole-3-acetyl-amido synthetase)
   enzyme: enzyme [Arabidopsis thaliana], encoded by GH3.2, GH3.3
- a [protein] C-terminal L-glutamate + L-glutamate + ATP => a [protein] C-terminal α-L-glutamate-α-L-glutamate + ADP + phosphate + H+ (EC 6.3.2.-; RXN0-6726)
   enzyme: ribosomal protein S6 modification [Escherichia coli], encoded by rimK (b0852); located in cytosol
- (indol-3-yl)acetate + glycine + ATP => H+ + (indol-3-yl)acetyl-glycine + AMP + diphosphate (EC 6.3.-.-; RXN-10429)
   enzyme: indole-3-acetyl-glycine synthetase, gene not recorded (protein indole-3-acetyl-amido synthetase)
   enzyme: indole-3-acetyl-glycine synthetase [Arabidopsis thaliana], encoded by GH3.5 (At4g27260), GH3.17 (At1g28130), GH3.4 (At1g59500), GH3.6 (At5g54510)
   enzyme: enzyme [Arabidopsis thaliana], encoded by GH3.2, GH3.3
- a [3-methylcrotonoyl-CoA-carboxylase]-L-lysine + biotin + ATP => a [methylcrotonoyl-CoA carboxylase]-biotin-N6-L-lysine + diphosphate + AMP + H+ (EC 6.3.4.11; 6.3.4.11-RXN)
   enzyme: biotin--[3-methylcrotonyl-CoA carboxylase] synthetase [Arabidopsis thaliana], encoded by HCS1 (At2g25710); located in chloroplast, cytosol
- ethylamine + L-glutamate + ATP => H+ + γ-glutamyl-ethylamide + phosphate + ADP (EC 6.3.1.6; RXN-12905)
   enzyme: glutamate--ethylamine ligase [Methylovorus mays], encoded by gmas (A9ZPH9)
- UDP-N-acetyl-α-D-muramoyl-L-alanyl-D-glutamate + D-lysine + ATP => UDP-N-acetyl-α-D-muramoyl-L-alanyl-γ-D-glutamyl-Nε-D-lysine + ADP + phosphate + H+ (EC 6.3.2.37; RXN-12042)
   enzyme: UDP-N-acetylmuramoyl-L-alanyl-D-glutamate--D-lysine ligase [Thermotoga maritima], encoded by murE (TM_0237)
- ATP + UDP-4-amino-D-fucose + 2-oxoglutarate => UDP-yelose + ADP + phosphate + H+ (EC 6.3.2.M1; RXN-18326)
   enzyme: UDP-2-acetamido-4-amino-2,4,6-trideoxy-α-D-galactose:2-oxoglutarate ligase, gene not recorded (protein UDP-2-acetamido-4-amino-2,4,6-trideoxy-α-D-galactose:2-oxoglutarate ligase monomer); cofactors: Mg2+
   enzyme: enzyme [Bacillus cereus], encoded by BC_5272
- D-ornithine + L-lysine + ATP => ε-(D-ornithyl)-L-lysine + ADP + phosphate + H+ (EC 6.3.2.59; RXN-13083)
   enzyme: D-ornithyl-Nε-L-lysine synthase [Methanosarcina acetivorans], encoded by pylC (MA_0153)
- 4-hydroxybenzoate + L-glutamate + ATP => H+ + N-(4-hydroxybenzoyl)-L-glutamate + AMP + diphosphate (EC 6.3.-.-; RXN-10887)
   enzyme: N-(4-hydroxybenzoyl)-L-glutamate synthetase [Arabidopsis thaliana], encoded by AT5G13320 (At5g13320); cofactors: Mg2+
- glycine + γ-L-glutamyl-D-alanine + ATP => norophthalmate + ADP + phosphate + H+ (EC 6.3.2.3; RXN-20407)
   enzyme: norophthalmate synthetase [Synechocystis sp. PCC 6803], encoded by gshB (slr1238)
- (indol-3-yl)acetate + L-tryptophan + ATP => H+ + (indol-3-yl)acetyl-L-tryptophan + AMP + diphosphate (EC 6.3.-.-; RXN-10433)
   enzyme: indole-3-acetyl-tryptophan synthetase [Arabidopsis thaliana], encoded by GH3.17 (At1g28130), GH3.6 (At5g54510), GH3.5 (At4g27260), GH3.4 (At1g59500)
   enzyme: indole-3-acetyl-tryptophan synthetase, gene not recorded (protein indole-3-acetyl-amido synthetase)
   enzyme: enzyme [Arabidopsis thaliana], encoded by GH3.2, GH3.3
- 4-aminobenzoate + L-glutamate + ATP => H+ + N-(4-aminobenzoyl)-L-glutamate + AMP + diphosphate (EC 6.3.-.-; RXN-10884)
   enzyme: N-(4-aminobenzoyl)-L-glutamate synthetase [Arabidopsis thaliana], encoded by AT5G13320 (At5g13320)
- 2-amino-3-hydroxycyclopent-2-enone + 2,4,6-octatrienoate + ATP => 2,4,6-octatrienyl-2-amino-3-hydroxycyclopent-2-enone + AMP + diphosphate (EC 6.3.1.-; RXN-15717)
   enzyme: 2,4,6-octatrienoyl-2-amino-3-hydroxycyclopent-2-enone synthetase, encoded by ORF33 (Q52V69); cofactors: Mg2+
- (indol-3-yl)acetate + L-isoleucine + ATP => H+ + (indol-3-yl)acetyl-L-isoleucine + AMP + diphosphate (EC 6.3.-.-; RXN-10430)
   enzyme: indole-3-acetyl-isoleucine synthetase, gene not recorded (protein indole-3-acetyl amido synthetase)
   enzyme: indole-3-acetyl-isoleucine synthetase [Arabidopsis thaliana], encoded by GH3.5 (At4g27260), GH3.6 (At5g54510)
   enzyme: enzyme [Arabidopsis thaliana], encoded by GH3.2, GH3.3
- histamine + L-glutamate + ATP => H+ + Nα-γ-L-glutamylhistamine + ADP + phosphate (EC 6.3.2.18; GAMMA-GLUTAMYLHISTAMINE-SYNTHASE-RXN)
   enzyme: γ-glutamylhistamine synthetase, gene not recorded; cofactors: Mg2+; activated by serotonin (allosteric); inhibited by 2-methylhistamine, N-acetyl-serotonin, (R)-noradrenaline, dopamine, n-butylamine, octopamine, 2-pyridylethylamine, tyramine, 4-methylhistamine
- tetrahydromethanopterin + L-glutamate + ATP => H+ + tetrahydrosarcinapterin + ADP + phosphate (EC 6.3.2.33; RXN-11103)
   enzyme: tetrahydrosarcinapterin synthase [Methanocaldococcus jannaschii], encoded by mptN (MJ0620)
- a [protein chain elongation factor EF-P]-L-lysine34 + (R)-β-lysine + ATP => [a protein chain elongation factor EF-P]-β-L-lysyl-L-lysine34 + AMP + diphosphate + H+ (EC 6.3.2.-; RXN0-6999)
   enzyme: Elongation factor P--(R)-beta-lysine ligase [Escherichia coli], encoded by epmA (b4155); located in cytosol
